FAM76B: innate immunity interactions
Curated in InnateDB. Organism: Homo sapiens.

- Phosphorylation of FAM76B by SRPK2 (phosphorylation reaction; SRPK2 as enzyme, FAM76B as enzyme target). protein kinase assay, PMID 23602568
- Phosphorylation of FAM76B by SRPK1 (phosphorylation reaction; SRPK1 as enzyme, FAM76B as enzyme target). protein kinase assay, PMID 23602568